Reaction: putrescine [side 1] + L-arginine [side 2] = putrescine [side 2] + L-arginine [side 1]
Mass and charge balanced. Transport between compartments.
Compounds:
- putrescine (MNXM118; chebi:326268), C4H14N2, charge 2, SMILES [NH3+]CCCC[NH3+]
- L-arginine (MNXM739527; chebi:32682), C6H15N4O2, charge 1, SMILES NC(=[NH2+])NCCC[C@H]([NH3+])C(=O)[O-]

The same reaction in each source database:
- BiGG: L-Arginine [cytosol] + Putrescine [extracellular] = Putrescine [cytosol] + L-Arginine [extracellular]
- VMH: L-arginine [extracellular] + Putrescine [cytosol] => L-arginine [cytosol] + Putrescine [extracellular]

Names: Putrescine Export via Putrescine/Arginine Exchanger

Source identifiers: BiGG PTRCARGte, VMH PTRCARGte
MetaNetX MNXR162405
